Organism: Homo sapiens
Location: Nucleus; Nucleus; Cytoplasm; nucleolus
General function: Involved in binding
Specific function: Functions in nuclear protein import as nuclear transport receptor. Serves as receptor for nuclear localization signals (NLS) in cargo substrates. Is thought to mediate docking of the importin/substrate complex to the nuclear pore complex (NPC) through binding to nucleoporin and the complex is subsequently translocated through the pore by an energy requiring, Ran- dependent mechanism. At the nucleoplasmic side of the NPC, Ran binds to the importin, the importin/substrate complex dissociates and importin is re-exported from the nucleus to the cytoplasm where GTP hydrolysis releases Ran. The directionality of nuclear import is thought to be conferred by an asymmetric distribution of the GTP- and GDP-bound forms of Ran between the cytoplasm and nucleus. Mediates the nuclear import of ribosomal proteins RPL23A, RPS7 and RPL5. Binds to a beta-like import receptor binding (BIB) domain of RPL23A. In vitro, mediates nuclear import of H2A, H2B, H3 and H4 histones. In case of HIV-1 infection, binds and mediates the nuclear import of HIV-1 Rev
Domains: HEAT (PF02985)

Associated metabolites:
Guanosine triphosphate

Gene Ontology:
Function: binding; transporter activity; substrate-specific transporter activity; protein transporter activity
Process: establishment of localization; transport; protein transport; intracellular protein transport

References:
PMID 14702039, PMID 15489334, PMID 18669648, PMID 19690332, PMID 18691976, PMID 17081983, PMID 19413330, PMID 15057823, PMID 9687515, PMID 16704975, PMID 9114010, PMID 9271386

Protein: Importin-5 (gene IPO5, UniProt O00410, HMDBP08466, locus 13q32.2); also called Imp5, Importin subunit beta-3, Karyopherin beta-3, Ran-binding protein 5, RanBP5